Pathway: N(7)-methylguanine-tRNA biosynthesis
Organism: Mycobacterium tuberculosis (strain ATCC 25618 / H37Rv)

Class: tRNA modification

Member: tRNA (guanine-N(7)-)-methyltransferase, gene trmB (Rv0208c), UniProt P9WFY9, EC 2.1.1.33
  guanosine(46) in tRNA + S-adenosyl-L-methionine = N(7)-methylguanosine(46) in tRNA + S-adenosyl-L-homocysteine [RHEA:42708]
  Evidence for the pathway: by sequence model
